Regulon: Cobalamin regulon
Organism: Clostridium sp. SS2/1
Source: RegPrecise 3
Regulator type: RNA regulatory element
Size: 5 genes in 1 operons
Method: comparative genomics reconstruction; positions are relative to the first gene's start codon
Biological process: Cobalamin biosynthesis
Effector: Adenosylcobalamin
Regulator family: RF00174
Regulog: Cobalamin - Clostridiaceae

Regulated operons:
Operon CLOSS21_00425-cbrV-cbrU-cbrT-CLOSS21_00429
  Element: GAAATGCATAATTTC... at -306 (score 91.3)
  CLOSS21_00425: hypothetical protein
  cbrV (CLOSS21_00426): Transmembrane component CbrV of energizing module of predicted cobalamin ECF transporter
  cbrU (CLOSS21_00427): Duplicated ATPase component CbrU of energizing module of predicted cobalamin ECF transporter
  cbrT (CLOSS21_00428): Substrate-specific component CbrT of predicted cobalamin ECF transporter
  CLOSS21_00429: hypothetical protein
